MNXR201908: reaction in the MetaNetX namespace

Reaction: beta-alanine + histamine = carcinine + H2O
Mass and charge balanced.

The same reaction in each source database:
- Rhea 73463: carcinine + H2O = histamine + beta-alanine
